# Cadherin-related family member 5 (gene CDHR5, UniProt Q9HBB8, HMDBP07820, locus 11p15.5); also called Mu-protocadherin, Mucin and cadherin-like protein

Organism: Homo sapiens
Location: Cell membrane; Single-pass type I membrane protein (Potential)
General function: Involved in calcium ion binding
Specific function: Acts as a calcium-dependent cell adhesion protein

## Associated metabolites
Calcium

## Gene Ontology
Component: plasma membrane; cell part; membrane
Function: cation binding; calcium ion binding; binding; metal ion binding; ion binding
Process: cellular process; cell adhesion; cell-cell adhesion; homophilic cell adhesion

## References
PMID 14702039, PMID 16554811, PMID 12975309, PMID 16335952, PMID 19007248, PMID 11031102, PMID 12167596